Fluocortin
KEGG drug group DG00413

[Class]
Anti-inflammatory
DG01955  Corticosteroid
DG02068  Glucocorticoid

[Members]
D07972  Fluocortin (INN)
D04217  Fluocortin butyl (USAN)

[Comment]
ATC code: D07AB04
